choline transport enabled by flvcr2a and flvcr2b Drer
GO-CAM causal activity model. Organism: Danio rerio.

Activities:
1. choline transmembrane transporter activity, enabled by flvcr2a [direct assay: PMID 38302740]
2. choline transmembrane transporter activity, enabled by flvcr2b [direct assay: PMID 38302740]

Gene products: flvcr2a, flvcr2b